L-homocysteine Degradation (MetaCyc pathway class)

ModelSEED biochemistry holds 4 reactions in this class.

Broader classes: L-methionine Degradation; L-cysteine Biosynthesis; Proteinogenic Amino Acid Biosynthesis; Amino Acid Biosynthesis; Proteinogenic Amino Acid Degradation; Amino Acid Degradation; Degradation/Utilization/Assimilation

Reactions placed directly in the class:
L-Serine + Homocysteine <=> H2O + L-Cystathionine
  L-serine hydro-lyase (adding homocysteine; L-cystathionine-forming), rxn15167; EC 4.2.1.22; dG'0 -6.2 +/- 0.7 kcal/mol (eQuilibrator)
L-Cystathionine <=> L-Cysteine + 2-Aminobut-2-enoate
  L-cystathionine cysteine-lyase, rxn39917
2-Aminobut-2-enoate => 2-iminobutanoate
  unnamed reaction, rxn47659
NH3 + 2-Oxobutyrate => H2O + 2-iminobutanoate
  unnamed reaction, rxn43798; EC 3.5.99.10